Gene cluster studied by experiment.
Organism: uncultured bacterium
Genome: LR131275.1, 175-27831
Loci: VDS02410.1-VDS02435.1
Evidence: fosmid library screen, lectin binding assay
PMID: 31275257

Genes in order:

VDS02410.1, 176-1051 (+)
VDS02411.1, 1538-2035 (+)
VDS02412.1, 2145-2879 (-)
VDS02413.1, 2905-3948 (-)
VDS02414.1, 3965-4156 (-)
VDS02415.1, 4168-4794 (-)
VDS02416.1, 4812-5654 (-)
VDS02417.1, 5670-6248 (-)
VDS02418.1, 6299-6748 (-)
VDS02419.1, 6742-7593 (-)
VDS02420.1, 7688-8593 (-)
VDS02422.1, 11261-11473 (+)
VDS02436.1, 27691-27831 (-)
VDS02421.1, 8731-11226 (-): signal transduction protein, GerE
VDS02423.1, 11484-12995 (-)
VDS02424.1, 13065-14504 (-): CAZyme, GH1
VDS02425.1, 14537-15484 (-)
VDS02426.1, 15519-16439 (-)
VDS02427.1, 16436-17143 (-)
VDS02428.1, 17162-18862 (-)
VDS02429.1, 18887-19843 (-): transporter, TC 3.A.1.5.15
VDS02430.1, 19861-20844 (-): transporter, TC 3.A.1.5.2
VDS02431.1, 20846-21784 (-): transporter, TC 3.A.1.5.39
VDS02432.1, 21800-22753 (-): transporter, TC 3.A.1.5.39
VDS02433.1, 22880-24490 (-): transporter, TC 3.A.1.5.11
VDS02434.1, 24747-26111 (-)
VDS02435.1, 26123-27694 (-): signal transduction protein, Response_reg,HTH_18

The entry described above is host glycan degradation locus of uncultured bacterium (PUL0107).